Ethacrynic Acid
Macaca fascicularis, Comparative Toxicogenomics Database, MeSH D004976

Interactions in context:
- GSTA1 protein affects the metabolism of Ethacrynic Acid (PMID 12388831)
